PKIA (cAMP-dependent protein kinase inhibitor alpha)
Homo sapiens, CollecTRI2

Regulator class: candidate transcription cofactor
Content: signed links from curated resources and from text mining of abstracts (ExTRI2); counts in brackets are statements of an increase or a decrease

Activated targets (2):
- DUSP1 (dual specificity phosphatase 1): ExTRI2; PMID 22372570
- TUT1 (terminal uridylyl transferase 1, U6 snRNA-specific): ExTRI2; PMID 18305108, 23306079

Repressed targets (3):
- AGTR1 (angiotensin II receptor type 1): ExTRI2 (0 up, 2 down); PMID 9730910
- IL33 (interleukin 33): ExTRI2; PMID 31767859
- TSLP (thymic stromal lymphopoietin): ExTRI2; PMID 31767859

Targets with no sign in the literature, given a positive sign by the database's default rules (7):
- BIK (BCL2 interacting killer): ExTRI2; PMID 22244330
- CDH1 (cadherin 1): ExTRI2; PMID 29203642
- CDH13 (cadherin 13): ExTRI2; PMID 29203642
- FEZ1 (fasciculation and elongation protein zeta 1): ExTRI2; PMID 29203642
- KISS1R (KISS1 receptor): ExTRI2; PMID 29203642
- NME1 (NME/NM23 nucleoside diphosphate kinase 1): ExTRI2; PMID 29203642
- WIF1 (Wnt inhibitory factor 1): ExTRI2; PMID 29203642
